MNXR105542: Amino Acid-Polyamine-Organocation (APC)

Reaction: L-serine (MNXM737787) [side 1] + L-tyrosine (MNXM76) [side 2] = L-serine (MNXM737787) [side 2] + L-tyrosine (MNXM76) [side 1]
Mass and charge balanced. Transport between compartments.
Compounds:
- L-serine (MNXM737787; chebi:33384), C3H7NO3, charge 0, SMILES [NH3+][C@@H](CO)C(=O)[O-]
- L-tyrosine (MNXM76; chebi:58315), C9H11NO3, charge 0, SMILES [NH3+][C@@H](CC1=CC=C(O)C=C1)C(=O)[O-]
EC numbers: 2.A.3.8.1

The same reaction in each source database:
- BiGG r1588 (Amino Acid-Polyamine-Organocation (APC)): L-Serine [cytosol] + L-Tyrosine [extracellular] = L-Tyrosine [cytosol] + L-Serine [extracellular]
- VMH r1588: L-serine [extracellular] + L-tyrosine [cytosol] => L-serine [cytosol] + L-tyrosine [extracellular]
